Organism: Homo sapiens

Regulation collected from pathway and interaction resources:
- AR (Androgen receptor) regulates transcription of [this gene product] [HTRIdb; PMID 20610535]

Intercellular roles and location: ecm, intracellular, secreted

Target: SFTA2
Identifier: Q6UW10
Protein name: Surfactant-associated protein 2